Reaction: CO2 + 1,2-di-(9Z,12Z,15Z-octadecatrienoyl)-sn-glycero-3-phosphoethanolamine = PS(18:3(9Z,12Z,15Z)/18:3(9Z,12Z,15Z))
Mass and charge balanced.
Compounds:
- CO2 (MNXM13; chebi:16526), CO2, charge 0, SMILES O=C=O
- 1,2-di-(9Z,12Z,15Z-octadecatrienoyl)-sn-glycero-3-phosphoethanolamine (MNXM32583; chebi:189858), C41H70NO8P, charge 0, SMILES CC/C=C\C/C=C\C/C=C\CCCCCCCC(=O)OC[C@H](COP(=O)([O-])OCC[NH3+])OC(=O)CCCCCCC/C=C\C/C=C\C/C=C\CC
- PS(18:3(9Z,12Z,15Z)/18:3(9Z,12Z,15Z)) (MNXM32585; chebi:185459), C42H70NO10P, charge 0, SMILES CC/C=C\C/C=C\C/C=C\CCCCCCCC(=O)OC[C@H](COP(=O)(O)OC[C@H](N)C(=O)O)OC(=O)CCCCCCC/C=C\C/C=C\C/C=C\CC

The same reaction in each source database:
- ModelSEED: H+ + 1,2-(9Z,12Z,15Z-octadecatrienoyl)-sn-glycero-3-phosphoserine = CO2 + 1,2-(9Z,12Z,15Z-octadecatrienoyl)-sn-glycero-3-phosphoethanolamine

Names: phosphatidylserine decarboxylase; PHOSPHASERDECARB-RXN.c.metaexp.CPD-8297_CPD-8342; PS decarboxylase; phosphatidyl-L-serine carboxy-lyase; phosphatidyl-L-serine carboxy-lyase (phosphatidylethanolamine-forming); PHOSPHASERDECARB-RXN.m.metaexp.CPD-8297_CPD-8342
EC numbers: 4.1.1.65 (phosphatidylserine decarboxylase)
Source identifiers: ModelSEED rxn36968, ModelSEED rxn36991
MetaNetX MNXR182102
